# C-1027 Chromophore
KEGG compound C11438
Also called: C-1027

Properties
- Formula: C43H42ClN3O13
- Exact mass: 843.2406
- Mol weight: 844.26

Pathways
- Biosynthesis of enediyne antibiotics (map01059)
- Metabolic pathways (map01100)
- Biosynthesis of secondary metabolites (map01110)

Classification
- Secondary metabolites in pathway maps [br08011.html] > Biosynthetic pathways and modules of secondary metabolites

Cross-references
- PubChem: 13610
- ChEBI: 3252
- NIKKAJI: J1.283.608B J1.608.793I
